Phosphoserine phosphatase (gene PSPH, UniProt Q2KHU0, BMDBP00485)

Organism: Bos taurus
Type: enzyme
EC: 3.1.3.3
General function: Amino acid transport and metabolism
Specific function: Catalyzes the last step in the biosynthesis of serine from carbohydrates. The reaction mechanism proceeds via the formation of a phosphoryl-enzyme intermediates (By similarity).

Reactions:
Phosphoserine + Water => L-Serine + Hydrogen phosphate

Pathways:
Amino-acid biosynthesis; Glycine and Serine Metabolism (SMP0087245); L-serine biosynthesis; L-serine from 3-phospho-D-glycerate: step 3/3

Associated metabolites:
Magnesium